Abcb11 (Bile salt export pump, O70127), Rattus norvegicus
=========================================================

Lipid metabolism enzyme curated in SwissLipids (SLP:000001598). Curated reactions: 8.

1. H2O + cholate + ATP => H+ + cholate + ADP + phosphate (RHEA:50049)
2. H2O + ATP + taurocholate => taurocholate + ADP + phosphate + H+ (RHEA:50053)
3. H2O + glycocholate + ATP => H+ + phosphate + glycocholate + ADP (RHEA:50057)
4. H2O + ATP + glycochenodeoxycholate => H+ + glycochenodeoxycholate + ADP + phosphate (RHEA:50061)
5. H2O + taurochenodeoxycholate + ATP => H+ + taurochenodeoxycholate + ADP + phosphate (RHEA:50065)
6. ATP + Glycoursodeoxycholate + H2O => Glycoursodeoxycholate + ADP + phosphate + H+ (RHEA:50069)
7. H2O + ATP + tauroursodeoxycholate => tauroursodeoxycholate + H+ + phosphate + ADP (RHEA:50073)
8. taurodeoxycholate + H2O + ATP => H+ + phosphate + taurodeoxycholate + ADP (RHEA:50081)